# Transferred to 1.14.14.78
EC 1.14.13.194
Class: Oxidoreductases > Acting on paired donors, with incorporation or reduction of molecular oxygen > With NADH or NADPH as one donor, and incorporation of one atom of oxygen into the other donor

## Reactions in KEGG
  Phylloquinone + [Reduced NADPH---hemoprotein reductase] + Oxygen <=> omega-Hydroxyphylloquinone + [Oxidized NADPH---hemoprotein reductase] + H2O (R10728)

## Comment
  Transferred entry: phylloquinone omega-hydroxylase. Now EC 1.14.14.78, phylloquinone omega-hydroxylase

## History
  EC 1.14.13.194 created 2014, deleted 2018
